MNXR167951: reaction in the MetaNetX namespace

Reaction: glutarate (MNXM1021) + 1-hexadecanoyl-sn-glycero-3-phosphocholine (MNXM1107742) + H(+) (MNXM1) = 1-hexadecanoyl-2-glutaroyl-sn-glycero-3-phosphocholine (MNXM35368) + H2O (WATER)
Mass and charge balanced.

The same reaction in each source database:
- Rhea 41159: 1-hexadecanoyl-2-glutaroyl-sn-glycero-3-phosphocholine + H2O = glutarate + 1-hexadecanoyl-sn-glycero-3-phosphocholine + H(+)
